N-acetylmuramate degradation in Staphylococcus aureus (strain bovine RF122 / ET3-1)

Class: Amino-sugar metabolism

Member: N-acetylmuramic acid 6-phosphate etherase, gene murQ (SAB0131), UniProt Q2YUY9, EC 4.2.1.126
  N-acetyl-D-muramate 6-phosphate + H2O = N-acetyl-D-glucosamine 6-phosphate + (R)-lactate [RHEA:26410]
  Evidence for the pathway: by sequence model
